MNXR160634: PHB synthetase

Reaction: Poly-beta-hydroxybutyrate + CoA = (3R)-3-hydroxybutanoyl-CoA
Not balanced or not checked.
Compounds:
- Poly-beta-hydroxybutyrate (MNXM1093961; biggM:phb)
- CoA (MNXM727276; chebi:57287), C21H32N7O16P3S, charge -4, SMILES CC(C)(COP(=O)([O-])OP(=O)([O-])OC[C@H]1O[C@@H](N2C=NC3=C2N=CN=C3N)[C@H](O)[C@@H]1OP(=O)([O-])[O-])[C@@H](O)C(=O)NCCC(=O)NCCS
- (3R)-3-hydroxybutanoyl-CoA (MNXM1364140; chebi:57315), C25H38N7O18P3S, charge -4, SMILES C[C@@H](O)CC(=O)SCCNC(=O)CCNC(=O)[C@H](O)C(C)(C)COP(=O)([O-])OP(=O)([O-])OC[C@H]1O[C@@H](N2C=NC3=C2N=CN=C3N)[C@H](O)[C@@H]1OP(=O)([O-])[O-]

The same reaction in each source database:
- BiGG PHBS_syn_1 (PHB synthetase): Coenzyme A + Poly-beta-hydroxybutyrate = (R)-3-Hydroxybutyryl-CoA
